Hps3 (MGI:MGI:2153839)
Organism: Mus musculus
Type: Gene Ontology causal activity model

Annotated activities:
- Hps3 acts causally upstream of or within organelle organization [PMID 11707070]
- Hps3 acts causally upstream of or within pigmentation [PMID 2379821]
Other statements:
- Hps3 (located in cytoplasm) [PMID 11707070]